BMP10: pathway-derived functional interactions
Reactome functional interaction network. Organism: Homo sapiens.

- BMP10 acts on [activation] ATF2, GATA-4, NKX2-5.
- BMP10 is functionally linked, without direction, to [same complex, shared input] ACVRL1, TGFBR2.